RHEA:60988: (E)-hex-2-en-1-ol + NAD(+) = (E)-hex-2-enal + NADH + H(+)

Left side:
- (E)-hex-2-en-1-ol: CHEBI:141205; formula C6H12O, charge 0; SMILES CCC/C=C/CO
- NAD(+) [NAD(1−)]: CHEBI:57540; formula C21H26N7O14P2, charge -1; SMILES NC(=O)c1ccc[n+]([C@@H]2O[C@H](COP(=O)([O-])OP(=O)([O-])OC[C@H]3O[C@@H](n4cnc5c(N)ncnc54)[C@H](O)[C@@H]3O)[C@@H](O)[C@H]2O)c1
Right side:
- (E)-hex-2-enal [(2E)-hexenal]: CHEBI:28913; formula C6H10O, charge 0; SMILES CCC/C=C/C=O
- NADH [NADH(2−)]: CHEBI:57945; formula C21H27N7O14P2, charge -2; SMILES NC(=O)C1=CN([C@@H]2O[C@H](COP(=O)([O-])OP(=O)([O-])OC[C@H]3O[C@@H](n4cnc5c(N)ncnc54)[C@H](O)[C@@H]3O)[C@@H](O)[C@H]2O)C=CC1
- H(+) [hydron]: CHEBI:15378; formula H, charge 1; SMILES [H+]
Reaction SMILES (left to right): CCC/C=C/CO.NC(=O)C1=CC=C[N+]([C@@H]2O[C@H](COP(=O)([O-])OP(=O)([O-])OC[C@H]3O[C@@H](N4C=NC5=C4N=CN=C5N)[C@H](O)[C@@H]3O)[C@@H](O)[C@H]2O)=C1>>CCC/C=C/C=O.NC(=O)C1=CN([C@@H]2O[C@H](COP(=O)([O-])OP(=O)([O-])OC[C@H]3O[C@@H](N4C=NC5=C4N=CN=C5N)[C@H](O)[C@@H]3O)[C@@H](O)[C@H]2O)C=CC1.[H+]
Status: approved, chemically balanced.
Gene Ontology function: GO:0004022 alcohol dehydrogenase (NAD+) activity
Comment: Pr X. Pares confirmed the trans configuration of 2-hexenol/2-hexenal (PMID:9600267)
Specific form of: a primary alcohol + NAD(+) = an aldehyde + NADH + H(+) (RHEA:10736)

Enzymes curated in Swiss-Prot (3 proteins, 3 organisms):
- Homo sapiens (Human): ADH7, All-trans-retinol dehydrogenase [NAD(+)] ADH7 (P40394; physiological direction left-to-right and right-to-left; experimental; PMID:9600267)
- Mus musculus (Mouse): Adh7, All-trans-retinol dehydrogenase [NAD(+)] ADH7 (Q64437; physiological direction left-to-right and right-to-left; by similarity)
- Rattus norvegicus (Rat): Adh7, All-trans-retinol dehydrogenase [NAD(+)] ADH7 (P41682; physiological direction left-to-right and right-to-left; by similarity)

Literature: PMID:9600267
